HSD17B4 (hydroxysteroid (17-beta) dehydrogenase 4)
Signalling relations curated in SPIKE. Organism: Homo sapiens.

- Interacts with: NDRG1 (Y2H) [PMID 17145710]; GSK3B (Y2H) [PMID 17145710]; RELB (Y2H) [PMID 14743216, 17145710]